Reaction catalysed:
- [ThiS sulfur-carrier protein]-C-terminal Gly-Gly + ATP + H(+) = [ThiS sulfur-carrier protein]-C-terminal Gly-Gly-AMP + diphosphate
Rhea reactions: [ThiS sulfur-carrier protein]-C-terminal Gly-Gly + ATP + H(+) = [ThiS sulfur-carrier protein]-C-terminal Gly-Gly-AMP + diphosphate (RHEA:43344)
Cofactors recorded on its proteins: Zn(2+) (3)
Pathways recorded on its proteins:
- Cofactor biosynthesis; thiamine diphosphate biosynthesis (3)
- tRNA modification (1)
- Cofactor biosynthesis; molybdopterin biosynthesis (1)

Swiss-Prot proteins (3 in 3 organisms):
- Bacillus subtilis (strain 168): thiF (O31619)
- Escherichia coli (strain K12): thiF (P30138)
- Thermus thermophilus (strain ATCC BAA-163 / DSM 7039 / HB27): ttuC (Q72J02)

This is EC 2.7.7.73, sulfur carrier protein ThiS adenylyltransferase.
Class: Transferases (EC 2.-.-.-) > Transferring phosphorus-containing groups (EC 2.7.-.-) > Nucleotidyltransferases (EC 2.7.7.-)
Comments:
- The enzyme catalyzes the adenylation of ThiS, a sulfur carrier protein involved in the biosynthesis of thiamine.
- The enzyme shows significant structural similarity to ubiquitin-activating enzyme.
- In Escherichia coli, but not in Bacillus subtilis, the enzyme forms a cross link from Cys-184 to the ThiS carboxy terminus (the position that is also thiolated) via an acyldisulfide.
- Formerly EC 2.7.7.n3.
